Pathway: glycine biosynthesis
Organism: Synechococcus sp. (strain JA-2-3B'a(2-13)) (Cyanobacteria bacterium Yellowstone B-Prime)

Class: Amino-acid biosynthesis

Sub-pathway: glycine from L-serine
Step 1 of 1: Serine hydroxymethyltransferase, gene glyA (CYB_2810), UniProt Q2JI36, EC 2.1.2.1
  (6R)-5,10-methylene-5,6,7,8-tetrahydrofolate + glycine + H2O = (6S)-5,6,7,8-tetrahydrofolate + L-serine [RHEA:15481]
  Cofactors: pyridoxal 5'-phosphate
  Location: Cytoplasm
  Evidence for the pathway: by sequence model
